HHO1 (SGD:S000006048)
Organism: Saccharomyces cerevisiae S288C
Type: Gene Ontology causal activity model

Annotated activities:
- HHO1 has DNA binding [direct assay: PMID 11574687]
- HHO1 acts in negative regulation of DNA recombination [mutant phenotype: PMID 12820979]
- HHO1 acts in regulation of DNA-templated transcription [mutant phenotype: PMID 11574687]
- HHO1 acts in chromosome condensation (part of sporulation) [mutant phenotype: PMID 22586276]
Other statements:
- HHO1 (located in chromatin) [direct assay: PMID 22586276]
- HHO1 (located in nucleus) [high throughput direct assay: PMID 11914276]